L-isoleucine biosynthesis in Deinococcus radiodurans (strain ATCC 13939 / DSM 20539 / JCM 16871 / CCUG 27074 / LMG 4051 / NBRC 15346 / NCIMB 9279 / VKM B-1422 / R1)

Class: Amino-acid biosynthesis

Sub-pathway: L-isoleucine from 2-oxobutanoate
Step 2 of 4: Ketol-acid reductoisomerase (NADP(+)), gene ilvC (DR_1519), UniProt Q9RU74, EC 1.1.1.86
  (2R)-2,3-dihydroxy-3-methylbutanoate + NADP(+) = (2S)-2-acetolactate + NADPH + H(+) [RHEA:22068]
  (2R,3R)-2,3-dihydroxy-3-methylpentanoate + NADP(+) = (S)-2-ethyl-2-hydroxy-3-oxobutanoate + NADPH + H(+) [RHEA:13493]
  Cofactors: Mg(2+)
  Function: Involved in the biosynthesis of branched-chain amino acids (BCAA). Catalyzes an alkyl-migration followed by a ketol-acid reduction of (S)-2-acetolactate (S2AL) to yield (R)-2,3-dihydroxy-isovalerate. In the isomerase reaction, S2AL is rearranged via a Mg-dependent methyl migration to produce 3-hydroxy-3-methyl-2-ketobutyrate (HMKB). In the reductase reaction, this 2-ketoacid undergoes a metal-dependent reduction by NADPH to yield (R)-2,3-dihydroxy-isovalerate.
  Evidence for the pathway: by sequence model
Step 3 of 4: Dihydroxy-acid dehydratase, gene ilvD (DR_1132), UniProt Q9RV97, EC 4.2.1.9
  (2R)-2,3-dihydroxy-3-methylbutanoate => 3-methyl-2-oxobutanoate + H2O [RHEA:24809]
  (2R,3R)-2,3-dihydroxy-3-methylpentanoate => (S)-3-methyl-2-oxopentanoate + H2O [RHEA:27694]
  Cofactors: [2Fe-2S] cluster, Mg(2+)
  Evidence for the pathway: by sequence model
